MNXR194757: apyrase

Reaction: PSB-170621B (MNXM1137188) + 2 phosphate (MNXM9) = PSB-170621A (MNXM1137189) + 2 H2O (WATER)
Not balanced or not checked.
EC numbers: 3.6.1.5 (apyrase)

The same reaction in each source database:
- SABIO-RK 15294: 2 H2O + PSB-170621A = 2 Phosphate + PSB-170621B
